Pathway: tRNA modification
Organism: Shigella boydii serotype 18 (strain CDC 3083-94 / BS512)

Class: tRNA modification

Member: tRNA-cytidine(32) 2-sulfurtransferase, gene ttcA (SbBS512_E1589), UniProt B2U0Z1, EC 2.8.1.-
  cytidine(32) in tRNA + S-sulfanyl-L-cysteinyl-[cysteine desulfurase] + AH2 + ATP => 2-thiocytidine(32) in tRNA + L-cysteinyl-[cysteine desulfurase] + A + AMP + diphosphate + H(+) [RHEA:57048]
  Cofactors: Mg(2+), [4Fe-4S] cluster
  Location: Cytoplasm
  Function: Catalyzes the ATP-dependent 2-thiolation of cytidine in position 32 of tRNA, to form 2-thiocytidine (s(2)C32). The sulfur atoms are provided by the cysteine/cysteine desulfurase (IscS) system.
  Evidence for the pathway: by sequence model
Member: Sulfur carrier protein TusA, gene tusA (SbBS512_E3852), UniProt B2U4C2
  Location: Cytoplasm
  Function: Sulfur carrier protein involved in sulfur trafficking in the cell. Part of a sulfur-relay system required for 2-thiolation during synthesis of 2-thiouridine of the modified wobble base 5-methylaminomethyl-2-thiouridine (mnm(5)s(2)U) in tRNA. Interacts with IscS and stimulates its cysteine desulfurase activity. Accepts an activated sulfur from IscS, which is then transferred to TusD, and thus determines the direction of sulfur flow from IscS to 2-thiouridine formation. Also appears to be involved in sulfur transfer for the biosynthesis of molybdopterin.
  Evidence for the pathway: by sequence model
